Enzyme class EC 3.1.4.-: Hydrolases > Acting on ester bonds > Phosphoric diester hydrolases

Members:

- EC 3.1.4.1: phosphodiesterase I. Hydrolytically removes 5'-nucleotides successively from the 3'-hydroxy termini of 3'-hydroxy-terminated oligonucleotides
- EC 3.1.4.2: glycerophosphocholine phosphodiesterase. sn-glycerol 3-phosphocholine + H2O = sn-glycerol 3-phosphate + choline + H(+)
- EC 3.1.4.3: phospholipase C. a 1,2-diacyl-sn-glycero-3-phosphocholine + H2O = phosphocholine + a 1,2-diacyl-sn-glycerol + H(+)
- EC 3.1.4.4: phospholipase D. a 1,2-diacyl-sn-glycero-3-phosphocholine + H2O = a 1,2-diacyl-sn-glycero-3-phosphate + choline + H(+)
- EC 3.1.4.5: Transferred entry: 3.1.21.1 (deoxyribonuclease I)
- EC 3.1.4.6: Transferred entry: 3.1.22.1 (deoxyribonuclease II)
- EC 3.1.4.7: Transferred entry: 3.1.31.1 (micrococcal nuclease)
- EC 3.1.4.8: Transferred entry: 4.6.1.24 (ribonuclease T1)
- EC 3.1.4.9: Transferred entry: 3.1.30.2 (Serratia marcescens nuclease)
- EC 3.1.4.10: Transferred entry: 4.6.1.13 (phosphatidylinositol diacylglycerol-lyase)
- EC 3.1.4.11: phosphoinositide phospholipase C. a 1,2-diacyl-sn-glycero-3-phospho-(1D-myo-inositol-4,5-bisphosphate) + H2O = 1D-myo-inositol 1,4,5-trisphosphate + a 1,2-diacyl-sn-glycerol + H(+)
- EC 3.1.4.12: sphingomyelin phosphodiesterase. a sphingomyelin + H2O = phosphocholine + an N-acylsphing-4-enine + H(+)
- EC 3.1.4.13: serine-ethanolaminephosphate phosphodiesterase. L-serine-phosphoethanolamine + H2O = phosphoethanolamine + L-serine + H(+)
- EC 3.1.4.14: [acyl-carrier-protein] phosphodiesterase. holo-[ACP] + H2O = apo-[ACP] + (R)-4'-phosphopantetheine + H(+)
- EC 3.1.4.15: Transferred entry: 2.7.7.89 ([glutamine synthetase]-adenylyl-L-tyrosine phosphorylase)
- EC 3.1.4.16: 2',3'-cyclic-nucleotide 2'-phosphodiesterase. a nucleoside 2',3'-cyclic phosphate + H2O = a nucleoside 3'-phosphate + H(+)
- EC 3.1.4.17: 3',5'-cyclic-nucleotide phosphodiesterase. a nucleoside 3',5'-cyclic phosphate + H2O = a nucleoside 5'-phosphate + H(+)
- EC 3.1.4.18: Transferred entry: 3.1.16.1 (spleen exonuclease)
- EC 3.1.4.19: Transferred entry: 3.1.13.3 (oligonucleotidase)
- EC 3.1.4.20: Transferred entry: 3.1.13.1 (exoribonuclease II)
- EC 3.1.4.21: Transferred entry: 3.1.30.1 (Aspergillus nuclease S1)
- EC 3.1.4.22: Transferred entry: 4.6.1.18 (pancreatic ribonuclease)
- EC 3.1.4.23: Transferred entry: 4.6.1.19 (ribonuclease T2)
- EC 3.1.4.24: Deleted entry
- EC 3.1.4.25: Transferred entry: 3.1.11.1 (exodeoxyribonuclease I)
- EC 3.1.4.26: Deleted entry
- EC 3.1.4.27: Transferred entry: 3.1.11.2 (exodeoxyribonuclease III)
- EC 3.1.4.28: Transferred entry: 3.1.11.3 (exodeoxyribonuclease (lambda-induced))
- EC 3.1.4.29: Deleted entry
- EC 3.1.4.30: Transferred entry: 3.1.21.2 (deoxyribonuclease IV)
- EC 3.1.4.31: Transferred entry: 3.1.11.4 (exodeoxyribonuclease (phage SP3-induced))
- EC 3.1.4.32: Deleted entry
- EC 3.1.4.33: Deleted entry
- EC 3.1.4.34: Deleted entry
- EC 3.1.4.35: 3',5'-cyclic-GMP phosphodiesterase. 3',5'-cyclic GMP + H2O = GMP + H(+)
- EC 3.1.4.36: Transferred entry: 3.1.4.43 (glycerophosphoinositol inositolphosphodiesterase)
- EC 3.1.4.37: 2',3'-cyclic-nucleotide 3'-phosphodiesterase. a nucleoside 2',3'-cyclic phosphate + H2O = a nucleoside 2'-phosphate + H(+)
- EC 3.1.4.38: glycerophosphocholine cholinephosphodiesterase. sn-glycerol 3-phosphocholine + H2O = phosphocholine + glycerol + H(+)
- EC 3.1.4.39: alkylglycerophosphoethanolamine phosphodiesterase. a 1-O-alkyl-sn-glycero-3-phosphoethanolamine + H2O = a 1-O-alkyl-sn-glycero-3-phosphate + ethanolamine + H(+)
- EC 3.1.4.40: CMP-N-acylneuraminate phosphodiesterase. a CMP-N-acyl-beta-neuraminate + H2O = an N-acylneuraminate + CMP + H(+)
- EC 3.1.4.41: sphingomyelin phosphodiesterase D. a sphingomyelin + H2O = an N-acylsphing-4-enine 1-phosphate + choline + H(+)
- EC 3.1.4.42: glycerol-1,2-cyclic-phosphate 2-phosphodiesterase. glycerol 1,2-cyclic phosphate + H2O = glycerol 1-phosphate + H(+)
- EC 3.1.4.43: glycerophosphoinositol inositolphosphodiesterase. sn-glycero-3-phospho-1D-myo-inositol + H2O = 1D-myo-inositol 1-phosphate + glycerol + H(+)
- EC 3.1.4.44: glycerophosphoinositol glycerophosphodiesterase. sn-glycero-3-phospho-1D-myo-inositol + H2O = myo-inositol + sn-glycerol 3-phosphate + H(+)
- EC 3.1.4.45: N-acetylglucosamine-1-phosphodiester alpha-N-acetylglucosaminidase. N(4)-[6-(N-acetyl-alpha-D-glucosaminyl-1-phospho)-alpha-D-mannosyl-(1->2)-alpha-D-mannosyl-(glycan)]-L-asparaginyl-[protein] + H2O = N(4)-[6-phospho-alpha-D-mannosyl-(1->2)-alpha-D-mannosyl-(glycan)]-L-asparaginyl-[protein] + N-acetyl-D-glucosamine + H(+)
- EC 3.1.4.46: glycerophosphodiester phosphodiesterase. a sn-glycero-3-phosphodiester + H2O = an alcohol + sn-glycerol 3-phosphate + H(+)
- EC 3.1.4.47: Transferred entry: 4.6.1.14 (glycosylphosphatidylinositol diacylglycerol-lyase)
- EC 3.1.4.48: dolichylphosphate-glucose phosphodiesterase. a di-trans,poly-cis-dolichyl beta-D-glucosyl phosphate + H2O = a di-trans,poly-cis-dolichyl phosphate + D-glucose + H(+)
- EC 3.1.4.49: dolichylphosphate-mannose phosphodiesterase. a di-trans,poly-cis-dolichyl beta-D-mannosyl phosphate + H2O = D-mannose + a di-trans,poly-cis-dolichyl phosphate + H(+)
- EC 3.1.4.50: glycosylphosphatidylinositol phospholipase D. a 6-(alpha-D-glucosaminyl)-1-(1,2-diacyl-sn-glycero-3-phospho)-1D-myo-inositol + H2O = 6-(alpha-D-glucosaminyl)-1D-myo-inositol + a 1,2-diacyl-sn-glycero-3-phosphate + H(+)
- EC 3.1.4.51: glucose-1-phospho-D-mannosylglycoprotein phosphodiesterase. 6-(alpha-D-glucose-1-phospho)-alpha-D-mannosyl derivative + H2O = alpha-D-mannose derivative + alpha-D-glucose 1-phosphate + H(+)
- EC 3.1.4.52: cyclic-guanylate-specific phosphodiesterase. 3',3'-c-di-GMP + H2O = 5'-phosphoguanylyl(3'->5')guanosine + H(+)
- EC 3.1.4.53: 3',5'-cyclic-AMP phosphodiesterase. 3',5'-cyclic AMP + H2O = AMP + H(+)
- EC 3.1.4.54: N-acetylphosphatidylethanolamine-hydrolyzing phospholipase D. an N-acyl-1,2-diacyl-sn-glycero-3-phosphoethanolamine + H2O = an N-acylethanolamine + a 1,2-diacyl-sn-glycero-3-phosphate + H(+)
- EC 3.1.4.55: phosphoribosyl 1,2-cyclic phosphate phosphodiesterase. alpha-D-ribose 1,2-cyclic phosphate 5-phosphate + H2O = alpha-D-ribose 1,5-bisphosphate + H(+)
- EC 3.1.4.56: 7,8-dihydroneopterin 2',3'-cyclic phosphate phosphodiesterase. (1) 7,8-dihydroneopterin 2',3'-cyclic phosphate + H2O = 7,8-dihydroneopterin 3'-phosphate + H(+). (2) 7,8-dihydroneopterin 2',3'-cyclic phosphate + H2O = 7,8-dihydroneopterin 2'-phosphate + H(+)
- EC 3.1.4.57: phosphoribosyl 1,2-cyclic phosphate 1,2-diphosphodiesterase. (1) alpha-D-ribose 1,2-cyclic phosphate 5-phosphate + H2O = D-ribose 2,5-bisphosphate + H(+). (2) D-ribose 2,5-bisphosphate + H2O = D-ribose 5-phosphate + phosphate
- EC 3.1.4.58: RNA 2',3'-cyclic 3'-phosphodiesterase. a 3'-end 2',3'-cyclophospho-ribonucleotide-RNA + H2O = a 3'-end 2'-phospho-ribonucleotide-RNA + H(+)
- EC 3.1.4.59: cyclic-di-AMP phosphodiesterase. 3',3'-c-di-AMP + H2O = 5'-O-phosphonoadenylyl-(3'->5')-adenosine + H(+)
- EC 3.1.4.60: pApA phosphodiesterase. 5'-O-phosphonoadenylyl-(3'->5')-adenosine + H2O = 2 AMP + H(+)
- EC 3.1.4.61: cyclic 2,3-diphosphoglycerate hydrolase. cyclic (2R)-2,3-bisphosphoglycerate + H2O = (2R)-2,3-bisphosphoglycerate + 2 H(+)
- EC 3.1.4.62: phosphatidylethanolamine phospholipase C. a 1,2-diacyl-sn-glycero-3-phosphoethanolamine + H2O = phosphoethanolamine + a 1,2-diacyl-sn-glycerol + H(+)
- EC 3.1.4.n1: Transferred entry: 3.1.4.53 (3',5'-cyclic-AMP phosphodiesterase)
